EC 2.1.1.8: histamine N-methyltransferase (BRENDA) (part 2 of 2)
Reaction: S-adenosyl-L-methionine + histamine = S-adenosyl-L-homocysteine + Ntau-methylhistamine

Reuter, M.; Jeste, N.; Klein, T.; Hennig, J.; Goldman, D.; Enoch, M.; Oroszi, G. Association of THR105Ile, a functional polymorphism of histamine N-methyltransferase (HNMT), with alcoholism in German Caucasians (2007), Drug Alcohol Depend., 87, 69-75.
Organisms: Homo sapiens
Variants: T105I (Thr105Ile polymorphism is analyzed whether it is associated with alcoholism in German Caucasians. No significant difference is found in the frequency of the Ile105 allele between alcoholics and controls. Likewise, genotype distributions does not differ significantly. Frequency of the Ile105 allele is significantly lower in male alcoholics with a family history of alcoholism compared to that in male alcoholics without a family history of alcoholism)
Application: medicine (in German Caucasians the association of the HNMT Thr105Ile polymorphism with alcoholism is not replicated, but a congruent association is found between the Ile105 allele and family history of alcoholism supporting the protective role of the Ile105 allele against alcoholism)
Names used: histamine N-methyltransferase; HNMT

Yokoyama, A.; Mori, S.; Takahashi, H.K.; Kanke, T.; Wake, H.; Nishibori, M. Effect of amodiaquine, a histamine N-methyltransferase inhibitor, on, Propionibacterium acnes and lipopolysaccharide-induced hepatitis in mice (2007), Eur. J. Pharmacol., 558, 179-184.
Organisms: Mus musculus
Inhibitors (-): amodiaquine
Variants: subcutaneous injection of amodiaquine in mice with propionibacterium acnes-primed and lipopolysaccharide (LPS)-induced hepatitis significantly increases the histamine levels in the liver in comparison to saline treated mice. Pretreatment with amodiaquine also improves the survival rate of the hepatitis mice, and this improvement is partially associated with the decrease in serum levels of aspartate aminotransferase and alanine aminotransferase. Amodiaquine partially suppresses increases of tumor necrosis factor (TNF)-alpha in the serum and TNF-alpha mRNA expression in the liver
Application: medicine (elevation of endogenous histamine by amodiaquine may play a protective role through the regulation of TNF-alpha production in endotoxin-induced hepatic injury mice)
Names used: histamine N-methyltransferase; HNMT

Rajtar, S.; Irman-Florjanc, T. Amitriptyline affects histamine-N-methyltransferase and diamine oxidase activity in rats and guinea pigs (2007), Eur. J. Pharmacol., 574, 201-208.
Organisms: Cavia porcellus, Rattus norvegicus
Substrates and products: S-adenosyl-L-methionine + histamine -> S-adenosyl-L-homocysteine + N-methylhistamine [Cavia porcellus, Rattus norvegicus]
Specific activity: enzyme activities are increased in spleen and kidney of amitriptyline treated rats [Rattus norvegicus]; enzyme activities are increased in tissues of amitriptyline treated guinea pigs [Cavia porcellus]; 0.000022 µmol/min/mg (large intestine, saline treated) [Cavia porcellus]; 0.000028 µmol/min/mg (large intestine, amitriptyline treated) [Cavia porcellus]; 0.000036 µmol/min/mg (kidney, saline treated) [Cavia porcellus]; 0.000038 µmol/min/mg (lung, saline treated) [Cavia porcellus]; 0.000052 µmol/min/mg (lung, amitriptyline treated) [Cavia porcellus]; 0.000054 µmol/min/mg (kidney, amitriptyline treated) [Cavia porcellus]; 0.00008 µmol/min/mg (cerebrum, saline treated) [Cavia porcellus]; 0.000101 µmol/min/mg (small intestine, saline treated) [Cavia porcellus]; 0.000121 µmol/min/mg (cerebrum, amitriptyline treated) [Cavia porcellus]; 0.000132 µmol/min/mg (spleen, saline treated) [Cavia porcellus]; 0.000163 µmol/min/mg (small intestine, amitriptyline treated) [Cavia porcellus]; 0.000165 µmol/min/mg (spleen, amitriptyline treated) [Cavia porcellus]
Source tissue: cerebrum [Cavia porcellus]; kidney [Cavia porcellus, Rattus norvegicus]; large intestine [Cavia porcellus]; lung (RNA expression is amplified after treatment with amitriptyline) [Cavia porcellus]; small intestine [Cavia porcellus]; spleen [Rattus norvegicus]; spleen (RNA expression is amplified after treatment with amitriptyline) [Cavia porcellus]
pH optimum: 7.5 (assay) [Cavia porcellus, Rattus norvegicus]
Temperature optimum: 37 °C (assay at) [Cavia porcellus, Rattus norvegicus]
Names used: histamine N-methyltransferase [Cavia porcellus, Rattus norvegicus]; HNMT [Cavia porcellus, Rattus norvegicus]

Ledesma, M.C.; Garcia-Martin, E.; Alonso-Navarro, H.; Martinez, C.; Jimenez-Jimenez, F.J.; Benito-Leon, J.; Puertas, I.; Rubio, L.; Lopez-Alburquerque, T.; Agundez, J.A. The Nonsynonymous Thr105Ile Polymorphism of the Histamine N-Methyltransferase is Associated to the Risk of Developing Essential Tremor (2008), Neuromolecular Med., 10, 356-361.
Organisms: Homo sapiens
Variants: T105I (Thr105Ile polymorphism of the HNMT enzyme is analyzed in patients with essential tremor. Leukocytary DNA from 204 essential tremor patients and a control group of 295 unrelated healthy individuals is studied for the nonsynonymous HNMT Thr105Ile polymorphism by using amplification-restriction analyses. Patients with essential tremor show a higher frequency of homozygous HNMT 105Thr genotypes leading to high metabolic activity with a statistically significant gene-dose effect, as compared to healthy subjects)
Application: medicine (results suggest that alterations of histamine homeostasis are associated with the risk of movement disorders)
Names used: histamine N-methyltransferase; HNMT

Huang, C.C.; Huang, C.W.; Cheng, Y.S.; Yu, J. Histamine metabolism influences blood vessel branching in zebrafish reg6 mutants (2008), BMC Dev. Biol., 8, 31.
Organisms: Danio rerio
Substrates and products: S-adenosyl-L-methionine + histamine -> S-adenosyl-L-homocysteine + Ntau-methylhistamine
Inhibitors (-): 4-(dimethylamino)butyl carbamimidothioate (SKF-91488)
Expression: up-regulated (HMT expression is elevated in reg6 mutants)
Names used: histamine methyltransferase; HMT

Kim, S.H.; Kang, Y.M.; Kim, S.H.; Cho, B.Y.; Ye, Y.M.; Hur, G.Y.; Park, H.S. Histamine N-methyltransferase 939A>G polymorphism affects mRNA stability in patients with acetylsalicylic acid-intolerant chronic urticaria (2009), Allergy, 64, 213-221.
Organisms: Homo sapiens
Substrates and products: S-adenosyl-L-methionine + histamine -> S-adenosyl-L-homocysteine + Ntau-methylhistamine
Source tissue: erythrocyte
Variants: the A939G polymorphism is significantly associated with the aspirin intolerant chronic urticaria phenotype, while no association is found with the C314T polymorphism, the 939A allele gives lower levels of HNMT mRNA stability, HNMT protein expression, and HNMT enzymatic activity and higher histamine release than the 939G allele, patients with the 939A allele have lower HNMT activity in red blood cell lysates and higher histamine release from their basophils
Cloning: expressed in HMC-1 cells
Names used: HNMT

Dave, S.; Rahatgaonkar, A. Computational evaluation of 2-phenyl-4H-chromen-4-one analogues as antihistamines: Potential histamine N-methyltransferase (HMT) inhibitors (2009), E-J. Chem., 6, 1009-1016.
Organisms: Homo sapiens
Substrates and products: S-adenosyl-L-methionine + histamine -> S-adenosyl-L-homocysteine + Ntau-methylhistamine
Inhibitors (-): 2-(4-hydroperoxyphenyl)-6-methyl-4H-chromen-4-one; 3,6-dimethyl-2-phenyl-4H-chromen-4-one; 3-bromo-6-chloro-2-phenyl-4H-chromen-4-one; 3-bromo-6-methyl-2-phenyl-4H-chromen-4-one; 3-chloro-6-methyl-2-phenyl-4H-chromen-4-one; 6-chloro-2-phenyl-4H-chromen-4-one; 6-methyl-2-phenyl-4H-chromen-4-one; 8-bromo-6-chloro-2-phenyl-4H-chromen-4-one; 8-bromo-6-methyl-2-phenyl-4H-chromen-4-one; N-[2(benzhydryloxy)ethyl] N N-dimethylamine (diphenhydramine, competitive inhibitor)
Names used: HMT

von Mach-Szczypi?ski, J.; Stanosz, S.; Sieja, K.; Stanosz, M. Histamine and its metabolizing enzymes in tissues of primary ductal breast cancer (2009), Eur. J. Gynaecol. Oncol., 30, 509-511.
Organisms: Homo sapiens
Source tissue: mammary ductal carcinoma cell; primary cell
Names used: HMT

Osredkar, D.; Burnik-Papler, T.; Pecavar, B.; Kralj-Iglic, V.; Krzan, M. Kinetic and pharmacological properties of [(3)H]-histamine transport into cultured type 1 astrocytes from neonatal rats (2009), Inflamm. Res., 58, 94-102.
Organisms: Rattus norvegicus
Source tissue: astrocyte
Names used: HNMT

Agundez, J.; Luengo, A.; Herraez, O.; Martinez, C.; Alonso-Navarro, H.; Jimenez-Jimenez, F.; Garcia-Martin, E. Nonsynonymous polymorphisms of histamine-metabolising enzymes in patients with Parkinsons disease (2008), Neuromolecular Med., 10, 10-16.
Organisms: Homo sapiens
Protein: HNMT (P50135)
Variants: T105I (an association of the HNMT Thr105Ile polymorphism with Parkinsons disease is observed)
Names used: HNMT

Palada, V.; Terzi?, J.; Mazzulli, J.; Bwala, G.; Hagenah, J.; Peterlin, B.; Hung, A.Y.; Klein, C.; Krainc, D. Histamine N-methyltransferase Thr105Ile polymorphism is associated with Parkinsons disease (2012), Neurobiol. Aging, 33, 836.e1-3.
Organisms: Homo sapiens
Variants: T105I (naturally occuring mutation, association found with Parkinson's disease)
Names used: histamine-N-methyltransferase

Kuefner, M.A.; Feurle, J.; Petersen, J.; Uder, M.; Schwelberger, H.G. Influence of iodinated contrast media on the activities of histamine inactivating enzymes diamine oxidase and histamine N-methyltransferase in vitro (2014), Allergol. Immunopathol. (Madr.), 42, 324-328.
Organisms: Homo sapiens
Protein: HNMT (P50135)
Application: medicine (Iodinated contrast media can cause pseudoallergic reactions associated with histamine release in significant numbers of patients. The iodinated contrast media tested in vitro do not exhibit inhibition of histamine inactivating enzymes diamine oxidase and histamine N-methyltransferase at physiologically relevant concentrations)

Tongsook, C.; Niederhauser, J.; Kronegger, E.; Straganz, G.; Macheroux, P. Leucine 208 in human histamine N-methyltransferase emerges as a hotspot for protein stability rationalizing the role of the L208P variant in intellectual disability (2017), Biochim. Biophys. Acta, 1863, 188-199 .
Organisms: Homo sapiens
Protein: HNMT (P50135)
Substrates and products: S-adenosyl-L-methionine + histamine -> S-adenosyl-L-homocysteine + Ntau-methylhistamine
KM: 0.0011 mM for histamine (mutant L208V, pH 8.0, 25°C); 0.0019 mM for histamine (wild-type, pH 8.0, 25°C); 0.0034 mM for histamine (mutant L208F, pH 8.0, 25°C); 0.0041 mM for S-adenosyl-L-methionine (wild-type, pH 8.0, 25°C); 0.0068 mM for S-adenosyl-L-methionine (mutant L208V, pH 8.0, 25°C); 0.0124 mM for S-adenosyl-L-methionine (mutant L208F, pH 8.0, 25°C); 0.015 mM for S-adenosyl-L-methionine (mutant L208K, pH 8.0, 25°C)
kcat: 0.03 s-1 for S-adenosyl-L-methionine (mutant L208K, pH 8.0, 25°C); 0.11 s-1 for S-adenosyl-L-methionine (mutant L208F, pH 8.0, 25°C); 0.23 s-1 for S-adenosyl-L-methionine (mutant L208V, pH 8.0, 25°C); 0.61 s-1 for S-adenosyl-L-methionine (wild-type, pH 8.0, 25°C)
Variants: L208D (mutant is severely compromised in its stability); L208F (21% of wild-type activtiy, Michaelis-Menten parameters for SAM and histamine similar to wild-type); L208H (mutant is severely compromised in its stability); L208K (substantial loss of enzymatic activity and binding affinity for histamine); L208N (mutant is severely compromised in its stability); L208R (substantial loss of enzymatic activity and binding affinity for histamine); L208T (mutant is severely compromised in its stability); L208V (48% of wild-type activity, Michaelis-Menten parameters for SAM and histamine similar to wild-type)
Thermal stability: 48.4 °C (melting temperature, mutant L208R); 53.7 °C (melting temperature, mutant L208K); 57.8 °C (melting temperature, mutant L208V); 60.4 °C (melting temperature, wild-type, presence of histamine, and melting temeprature of mutant L208F); 61.3 °C (melting temperature, wild-type); 61.5 °C (melting temperature, wild-type, presence of S-adenosyl-L-methionine)
Cloning: expression in Escherichia coli
Purification: recombinant protein

Jia, H.Z.; Liu, S.L.; Zou, Y.F.; Chen, X.F.; Yu, L.; Wan, J.; Zhang, H.Y.; Chen, Q.; Xiong, Y.; Yu, B.; Zhang, W. MicroRNA-223 is involved in the pathogenesis of atopic dermatitis by affecting histamine-N-methyltransferase (2018), Cell. Mol. Biol. (Noisy-le-grand), 64, 103-107 .
Organisms: Homo sapiens
Protein: HNMT (P50135)
Application: medicine (histamine-N-methyltransferase is increased in atopic dermatitis patients and atopic dermatitis model mice. Micro-RNA miR-223 is upregulated in the whole blood cells of a large group of atopic dermatitis patients. HNMT expression is not inhibited by miR-223)

Naganuma, F.; Nakamura, T.; Yoshikawa, T.; Iida, T.; Miura, Y.; Karpati, A.; Matsuzawa, T.; Yanai, A.; Mogi, A.; Mochizuki, T.; Okamura, N.; Yanai, K. Histamine N-methyltransferase regulates aggression and the sleep-wake cycle (2017), Sci. Rep., 7, 15899 .
Organisms: Mus musculus
Protein: Hnmt (Q91VF2)
Function: physiological function (in HNMT knockout mice, HNMT deficiency enhances brain histamine concentrations. The mice exhibit highly aggressive behaviours in the resident-intruder and aggressive biting behaviour tests. Aggression is suppressed by treatment with zolantidine, a histamine H2 receptor (H2R) antagonist. Knockout mice exhibit prolonged bouts of awakening during the light (inactive) period and compensatorysleep during the dark (active) period. Abnormal sleep behaviour is suppressed by treatment with pyrilamine, a H1R antagonist, prior to light period)
Names used: HNMT